MED30 (Homo sapiens): relations recorded in Comparative Toxicogenomics Database
This database curates links between chemicals and genes. Its gene-to-gene pairs are inferred by rule, often only because both genes are linked to the same chemical, so the cited papers may not show a direct effect.

MED30 has its expression controlled by NOG [PMID 27188386].
MED30 is affected by 17beta-hydroxy-5alpha-androstan-3-one [PMID 29581250]; 2,3,7,8-tetrachlorodibenzodioxine [PMID 17101203]; 2-methylcholine [PMID 21179406]; CGP 52608 [PMID 28238834]; Lactic Acid [PMID 30851411]; N(alpha)-methyl-L-tryptophan [PMID 31054353]; Zinc deficiency [PMID 22171008]; acrylamide [PMID 32763439]; all-trans-retinoic acid [PMID 21934132]; carbamazepine [PMID 24752500]; cisplatin [PMID 27392435]; copper(II) sulfate [PMID 19549813]; diclofenac [PMID 24752500]; dicrotophos [PMID 28302478]; dorsomorphin [PMID 27188386]; hydrogen peroxide [PMID 21179406]; leflunomide [PMID 28988120]; phenylmercury acetate [PMID 26272509, 27188386]; potassium dichromate [PMID 23718831]; quercetin [PMID 21632981]; temozolomide [PMID 31758290]; trichostatin A [PMID 24935251, 26272509, 27188386]; valproic acid [PMID 23179753, 25979313, 29154799].
MED30 is in a complex with RORA.